Organism: Homo sapiens
EC: 2.7.4.14; 2.7.4.6

Function
May participate in dUTP and dCTP synthesis in mitochondria. Is able to phosphorylate dUMP, dCMP, CMP, UMP and monophosphates of the pyrimidine nucleoside analogs ddC, dFdC, araC, BVDU and FdUrd with ATP as phosphate donor. Efficacy is highest for dUMP followed by dCMP; CMP and UMP are poor substrates. May be involved in mtDNA depletion caused by long term treatment with ddC or other pyrimidine analogs.

Reactions catalysed
Uridine 5'-monophosphate + Adenosine triphosphate => Uridine 5'-diphosphate + Adenosine diphosphate
CDP + Adenosine diphosphate <=> Cytidine monophosphate + Adenosine triphosphate
dCMP + Adenosine triphosphate => dCDP + Adenosine diphosphate

Enzyme or complex: UMP-CMP kinase 2, mitochondrial (CMPK2, UniProt Q5EBM0)